An enzyme class
Reactions measured:
- D-Serine <-> Pyruvate + NH3
- H2O + 3-Chloro-D-alanine <-> Cl- + Pyruvate + NH3
- alpha-Amino acid <-> NH3 + 2-Oxo acid
- D-Threonine <-> NH3 + 2-Oxobutyrate

EC 4.3.1.18, D-serine ammonia-lyase (SABIO-RK enzyme)
Other names: D-serine ammonia-lyase (pyruvate-forming); D-hydroxyaminoacid dehydratase; D-serine dehydrase; D-hydroxy amino acid dehydratase; D-serine hydrolase; D-serine dehydratase (deaminating); D-serine deaminase; D-serine hydro-lyase (deaminating)
Class: Lyases > Carbon-nitrogen lyases > Ammonia-lyases